Organism: Juniperus ashei (Ozark white cedar)

Sub-pathway: 2-dehydro-3-deoxy-D-gluconate from pectin
Step 2 of 5: Pectate lyase 1, UniProt P81294, EC 4.2.2.2
  Eliminative cleavage of (1->4)-alpha-D-galacturonan to give oligosaccharides with 4-deoxy-alpha-D-galact-4-enuronosyl groups at their non-reducing ends. PMID:20559000
  Cofactors: Ca(2+)

Pathway: pectin degradation (glycan metabolism) in Juniperus ashei (Ozark white cedar).
